IKBKG: innate immunity interactions
Curated in InnateDB. Organism: Homo sapiens.

GIT2 physically associates with IKBKG (physical association). coimmunoprecipitation, epithelial cell, embryonic kidney cell line, PMID 21988832
IKBKG physically associates with KRT18 (physical association). coimmunoprecipitation, epithelial cell, embryonic kidney cell line, PMID 21988832